A human gene variant entry

Variations:
  mutations; OmimVar: 600065

Networks:
  IgSF CAM signaling (nt06546)

Diseases:
  Leukocyte adhesion deficiency (H00099)

The variant described above: ITGB2 mutation
KEGG variant 3689v1, Homo sapiens
Type: Loss of function
Gene: ITGB2  integrin subunit beta 2

References:
  Wardlaw AJ et al. Distinct mutations in two patients with leukocyte adhesion deficiency and their functional correlates. J Exp Med 172:335-45 (1990) PMID:1694220
